MNXR135611: 7-aminomethyl-7-carbaguanine:NADP+ oxidoreductase

Reaction: queuine + 2 NADP(+) = 7-cyano-7-carbaguanine + 2 NADPH
Not balanced or not checked.
Compounds:
- queuine (MNXM1104274; chebi:17433), C12H15N5O3, charge 0, SMILES NC1=NC2=C(C(=O)N1)C(CN[C@H]1C=C[C@H](O)[C@@H]1O)=CN2
- NADP(+) (MNXM5; chebi:58349), C21H25N7O17P3, charge -3, SMILES NC(=O)C1=CC=C[N+]([C@@H]2O[C@H](COP(=O)([O-])OP(=O)([O-])OC[C@H]3O[C@@H](N4C=NC5=C4N=CN=C5N)[C@H](OP(=O)([O-])[O-])[C@@H]3O)[C@@H](O)[C@H]2O)=C1
- 7-cyano-7-carbaguanine (MNXM732649; chebi:45075), C7H5N5O, charge 0, SMILES N#CC1=CNC2=C1C(=O)NC(N)=N2
- NADPH (MNXM738702; chebi:57783), C21H26N7O17P3, charge -4, SMILES NC(=O)C1=CN([C@@H]2O[C@H](COP(=O)([O-])OP(=O)([O-])OC[C@H]3O[C@@H](N4C=NC5=C4N=CN=C5N)[C@H](OP(=O)([O-])[O-])[C@@H]3O)[C@@H](O)[C@H]2O)C=CC1
EC numbers: 1.7.1.13 (preQ1 synthase)

The same reaction in each source database:
- ModelSEED rxn07436 (7-aminomethyl-7-carbaguanine:NADP+ oxidoreductase; 7-cyano-7-deazaguanine reductase; QueF; R07605; YkvM; preQ0 oxidoreductase; preQ0 reductase; preQ1 synthase; queuine synthase (incorrect as queuine is not the product); queuine:NADP+ oxidoreductase; queuine:NADP+ oxidoreductase (incorrect as queuine is not the product)): 2 NADP + Base Q = 2 NADPH + 3 H+ + 7-Cyano-7-deazaguanine
